A KEGG ortholog group

## Reactions catalysed
* Retinol + NADP+ <=> Retinal + NADPH + H+ (R08379)
* 11-cis-Retinol + NADP+ <=> 11-cis-Retinal + NADPH + H+ (R08380)
* 9-cis-Retinol + NADP+ <=> 9-cis-Retinal + NADPH + H+ (R08383)

## Pathways
* Retinol metabolism (map00830)
* Metabolic pathways (map01100)
* Biosynthesis of cofactors (map01240)

## Diseases
* Retinal dystrophy, juvenile cataracts, and short stature syndrome (H02292)

## Functional classification
* Enzymes > 1. Oxidoreductases > 1.1  Acting on the CH-OH group of donors > 1.1.1  With NAD+ or NADP+ as acceptor > 1.1.1.300  NADP-retinol dehydrogenase

The ortholog described above: retinol dehydrogenase 11
KEGG ortholog K11152
Symbol: RDH11
EC: 1.1.1.300

## Genes in model organisms
* Homo sapiens (human): RDH11
* Mus musculus (house mouse): Rdh11
* Rattus norvegicus (rat): Rdh11

## Cross-references
* GO: 0052650

## References
* Kedishvili NY et al. Evidence that the human gene for prostate short-chain dehydrogenase/reductase (PSDR1) encodes a novel retinal reductase (RalR1). J Biol Chem 277:28909-15 (2002) doi:10.1074/jbc.M202588200
